# WNT16
Organism: Homo sapiens
Protein name: Protein Wnt-16

Ligands in cell-cell communication lists:
CER1 (Cerberus): listed by OmniPath ligrecextra; inhibition
DKK1 (Dickkopf-related protein 1): listed by OmniPath ligrecextra; inhibition; PMID 11448771, 17804805, 22807036
DKK2 (Dickkopf-related protein 2): listed by OmniPath ligrecextra; inhibition
DKK4 (Dickkopf-related protein 4): listed by OmniPath ligrecextra; inhibition
DRAXIN (Draxin): listed by OmniPath ligrecextra; inhibition
FRZB (Secreted frizzled-related protein 3): listed by OmniPath ligrecextra; inhibition
IGFBP4 (Insulin-like growth factor-binding protein 4): listed by OmniPath ligrecextra; inhibition
NOTUM (Palmitoleoyl-protein carboxylesterase NOTUM): listed by OmniPath ligrecextra; inhibition
PORCN (Protein-serine O-palmitoleoyltransferase porcupine): listed by OmniPath ligrecextra; stimulation
RSPO1 (R-spondin-1): listed by OmniPath ligrecextra; stimulation
RSPO2 (R-spondin-2): listed by OmniPath ligrecextra; stimulation
RSPO3 (R-spondin-3): listed by OmniPath ligrecextra; stimulation
RSPO4 (R-spondin-4): listed by OmniPath ligrecextra; stimulation
SERPINF1 (Pigment epithelium-derived factor): listed by OmniPath ligrecextra; inhibition
SFRP1 (Secreted frizzled-related protein 1): listed by OmniPath ligrecextra; inhibition
SFRP2 (Secreted frizzled-related protein 2): listed by OmniPath ligrecextra; inhibition
SFRP4 (Secreted frizzled-related protein 4): listed by OmniPath ligrecextra; inhibition
SFRP5 (Secreted frizzled-related protein 5): listed by OmniPath ligrecextra; inhibition
SOST (Sclerostin): listed by OmniPath ligrecextra; inhibition
SOSTDC1 (Sclerostin domain-containing protein 1): listed by OmniPath ligrecextra; inhibition
WIF1 (Wnt inhibitory factor 1): listed by OmniPath ligrecextra; inhibition